A KEGG ortholog group

The ortholog described above: L-arginine:2-oxoglutarate/L-aspartate:5-guanidino-3-methyl-2-oxopentanoate transaminase
KEGG ortholog K27543
Symbol: argM
EC: 2.6.1.125, 2.6.1.126
